MNXR166827: spheroidene monooxygenase

Reaction: 4 oxidized [2Fe-2S]-[ferredoxin] (MNXM1089881) + 2,2'-dioxospirilloxanthin (MNXM8037) + 3 H2O (WATER) = 4 reduced [2Fe-2S]-[ferredoxin] (MNXM1089882) + 2-oxospirilloxanthin (MNXM5487) + 2 O2 (MNXM735438)
Not balanced or not checked.
Compounds:
- oxidized [2Fe-2S]-[ferredoxin] (MNXM1089881; rheaG:10000)
- 2,2'-dioxospirilloxanthin (MNXM8037; chebi:64793), C42H56O4, charge 0, SMILES COC(C)(C)C(=O)/C=C/C(C)=C/C=C/C(C)=C/C=C/C(C)=C/C=C/C=C(C)/C=C/C=C(C)/C=C/C=C(C)/C=C/C(=O)C(C)(C)OC
- H2O (WATER; mnx:WATER), H2O, charge 0, SMILES [H]O[H]
- reduced [2Fe-2S]-[ferredoxin] (MNXM1089882; rheaG:10001)
- 2-oxospirilloxanthin (MNXM5487; chebi:64792), C42H58O3, charge 0, SMILES COC(C)(C)C/C=C/C(C)=C/C=C/C(C)=C/C=C/C(C)=C/C=C/C=C(C)/C=C/C=C(C)/C=C/C=C(C)/C=C/C(=O)C(C)(C)OC
- O2 (MNXM735438; chebi:15379), O2, charge 0, SMILES O=O
EC numbers: 1.14.15.9 (spheroidene monooxygenase)

The same reaction in each source database:
- Rhea 33035: 2-oxospirilloxanthin + 4 reduced [2Fe-2S]-[ferredoxin] + 2 O2 + 4 H(+) = 2,2'-dioxospirilloxanthin + 4 oxidized [2Fe-2S]-[ferredoxin] + 3 H2O
